Pathway figure: Integrative Network Pharmacology, Molecular Docking, and Dynamics Simulations Reveal the Mechanisms of Cinnamomum tamala in Diabetic Nephropathy Treatment: An In Silico Study
Paper: Integrative Network Pharmacology, Molecular Docking, and Dynamics Simulations Reveal the Mechanisms of Cinnamomum tamala in Diabetic Nephropathy Treatment: An In Silico Study. Rashmi Singh, et al. Curr Issues Mol Biol. 2024 Nov;46(11). PMC11592827, F13
Text mining of the figure suggests these Homo sapiens genes: EIF4E, TSC1, RHEB, MTOR, TSC2, EIF4B, RAC1, BCR, SYK, CD19, CD37, RBL2, PTEN, BAD, MDM2

Caption: KEGG pathway diagram for PI3K−AKT signaling pathway(The targets for the selected compounds are highlighted in red)
